Proposed working model for the function and underlying mechanisms of VEGF signaling in safeguarding human primed pluripotency
Endogenous VEGF signaling acts as a guardian of human primed pluripotency. Xu Wu, et al. Nat Commun. 2026;17(NA). PMC13125639, F7

In primed hESCs, endogenous VEGF signaling is active and essential for sustaining self-renewal and pluripotency. Mechanistically, VEGF signaling exerts dual regulatory effects: it represses the activity of the BMP pathway, a key driver of extra-embryonic lineage differentiation, while specifically activating the transcription of the core pluripotency factor NANOG. As a central “gatekeeper” of hESC identity, NANOG binds to the regulatory regions of a subset of BMP pathway components and trophoblast-associated genes, thereby suppressing their transcriptional activation and preventing inappropriate differentiation of hESCs into extra-embryonic lineages. Concurrently, NANOG maintains the expression of the VEGF receptor (e.g., VEGFR2/KDR) and critical pluripotency-associated genes, forming a feedforward regulatory loop that reinforces VEGF signaling activity and stabilizes the pluripotency state. Upon pharmacological or genetic inhibition of VEGF signaling, NANOG expression is rapidly down-regulated, and the repressive constraint on the BMP pathway is relieved, leading to robust activation of BMP-mediated downstream signaling. This cascade of events ultimately results in the collapse of pluripotency and a cell fate switch toward extra-embryonic lineages. Created in BioRender. Xu, Y. (2026) https://BioRender.com/gf39525

Possible Homo sapiens genes, matched automatically to the figure's text: NANOG, BMP4, SMAD1, SMAD5, SMAD4
